Pentose phosphate pathway (pathway)

ModelSEED model template for Gram-negative bacteria, version 7. Each reaction is followed by the functional roles that bring it into a model.

ATP + D-Ribose => ADP + H+ + ribose-5-phosphate (rxn00772; conditional)
  requires: Ribokinase (EC 2.7.1.15)
NAD + beta-D-Glucose <=> NADH + H+ + Gluconolactone (rxn01108; conditional)
  requires: Glucose 1-dehydrogenase (EC 1.1.1.47)
H2O + Gluconolactone => H+ + GLCN (rxn01107; conditional)
  requires: Gluconolactonase (EC 3.1.1.17)
GLCN => H2O + 2-keto-3-deoxygluconate (rxn01121; conditional)
  requires: Gluconate dehydratase (EC 4.2.1.39)
ATP + 2-keto-3-deoxygluconate => ADP + H+ + 2-Keto-3-deoxy-6-phosphogluconate (rxn01123; conditional)
  requires: 2-dehydro-3-deoxygluconate kinase (EC 2.7.1.45) OR 2-dehydro-3-deoxygluconokinase (EC 2.7.1.45)
2-Keto-3-deoxy-6-phosphogluconate => Pyruvate + Glyceraldehyde3-phosphate (rxn03884; conditional)
  requires: 2-dehydro-3-deoxyphosphogluconate aldolase (EC 4.1.2.14)
Glyceraldehyde3-phosphate + Sedoheptulose7-phosphate <=> D-fructose-6-phosphate + D-Erythrose4-phosphate (rxn01333; conditional)
  requires: Transaldolase (EC 2.2.1.2)
NADP + beta-D-Glucose <=> NADPH + H+ + Gluconolactone (rxn01109; conditional)
  requires: Glucose 1-dehydrogenase (EC 1.1.1.47)
NADP + D-Glucose <=> NADPH + H+ + Gluconolactone (rxn04945; conditional)
  requires: Glucose 1-dehydrogenase (EC 1.1.1.47) OR glucose 1-dehydrogenase (NADP+) (EC 1.1.1.119)
O2 + beta-D-Glucose => H2O2 + Gluconolactone (rxn01110; conditional)
Glucosaminate <=> NH3 + 2-keto-3-deoxygluconate (rxn01126; conditional)
2-keto-3-deoxygluconate <=> Pyruvate + D-Glyceraldehyde (rxn15750; conditional)
  requires: 2-dehydro-3-deoxyphosphogluconate aldolase (EC 4.1.2.14) AND 2-dehydro-3-deoxygluconate aldolase (EC 4.1.2-)
NADP + beta-D-Glucose 6-phosphate => NADPH + H+ + 6-phospho-D-glucono-1-5-lactone (rxn01975; conditional)
H2O + 6-phospho-D-glucono-1-5-lactone => H+ + 6-Phospho-D-gluconate (rxn01476; conditional)
  requires: 6-phosphogluconolactonase (EC 3.1.1.31), eukaryotic type OR 6-phosphogluconolactonase (EC 3.1.1.31)
NADP + 6-Phospho-D-gluconate => NADPH + CO2 + D-Ribulose5-phosphate (rxn01115; conditional)
  requires: 6-phosphogluconate dehydrogenase, decarboxylating (EC 1.1.1.44) OR phosphogluconate dehydrogenase (decarboxylating) (EC 1.1.1.44)
deoxyribose-1-phosphate <=> deoxyribose-5-phosphate (rxn01986; conditional)
  requires: Phosphopentomutase (EC 5.4.2.7)
deoxyribose-5-phosphate <=> Acetaldehyde + Glyceraldehyde3-phosphate (rxn00784; conditional)
  requires: Deoxyribose-phosphate aldolase (EC 4.1.2.4)
ATP + Ribose 1,5-bisphosphate => ADP + H+ + PRPP (rxn04651; conditional)
  requires: Ribose 1,5-bisphosphate phosphokinase PhnN (EC 2.7.4.23)
D-Glucose + Q <=> Gluconolactone + QH2 (rxn07122; conditional)
ATP + GLCN => ADP + H+ + 6-Phospho-D-gluconate (rxn01275; conditional)
  requires: Gluconokinase (EC 2.7.1.12)
NAD + 6-Phospho-D-gluconate <=> NADH + 6-Phospho-2-dehydro-D-gluconate (rxn01474; conditional)
NADP + 6-Phospho-D-gluconate <=> NADPH + 6-Phospho-2-dehydro-D-gluconate (rxn01475; conditional)
  requires: 2-ketogluconate 6-phosphate reductase (EC 1.1.1.43)
ATP + 2-Dehydro-D-gluconate => ADP + 6-Phospho-2-dehydro-D-gluconate (rxn01921; conditional)
NADP + GLCN <=> NADPH + H+ + 2-Dehydro-D-gluconate (rxn01277; conditional)
FAD + H+ + GLCN <=> 2-Dehydro-D-gluconate + FADH2 (rxn01279; conditional)
  requires: Gluconate 2-dehydrogenase (EC 1.1.99.3), membrane-bound, gamma subunit AND Gluconate 2-dehydrogenase (EC 1.1.99.3), membrane-bound, cytochrome c AND Gluconate 2-dehydrogenase (EC 1.1.99.3), membrane-bound, flavoprotein
6-Phospho-D-gluconate => H2O + 2-Keto-3-deoxy-6-phosphogluconate (rxn01477; conditional)
  requires: Phosphogluconate dehydratase (EC 4.2.1.12)
ADP + H+ + deoxyribose-5-phosphate <=> ATP + Thyminose (rxn01987; conditional)
  requires: Ribokinase (EC 2.7.1.15)
6-Phospho-D-gluconate => H2O + 2-Dehydro-3-deoxy-D-galactonate 6-phosphate (rxn15296; conditional)
  requires: Phosphogluconate dehydratase (EC 4.2.1.12)